RHEA:19133: thyroid-hormone transaminase

Enzyme classification: EC 2.6.1.26, thyroid-hormone transaminase
Equation: 3,3',5-triiodo-L-thyronine + 2-oxoglutarate = 3,5,3'-triiodothyropyruvate + L-glutamate
Participants:
- 3,3',5-triiodo-L-thyronine [3,3',5-triiodo-L-thyronine zwitterion]: CHEBI:533015; formula C15H12I3NO4, charge 0; SMILES [NH3+][C@@H](Cc1cc(I)c(Oc2ccc(O)c(I)c2)c(I)c1)C(=O)[O-]
- 2-oxoglutarate [2-oxoglutarate(2−)]: CHEBI:16810; formula C5H4O5, charge -2; SMILES O=C([O-])CCC(=O)C(=O)[O-]
- 3,5,3'-triiodothyropyruvate: CHEBI:58403; formula C15H8I3O5, charge -1; SMILES O=C([O-])C(=O)Cc1cc(I)c(Oc2ccc(O)c(I)c2)c(I)c1
- L-glutamate [L-glutamate(1−)]: CHEBI:29985; formula C5H8NO4, charge -1; SMILES [NH3+][C@@H](CCC(=O)[O-])C(=O)[O-]
Reaction SMILES (left to right): [NH3+][C@@H](CC1=CC(I)=C(OC2=CC(I)=C(O)C=C2)C(I)=C1)C(=O)[O-].O=C([O-])CCC(=O)C(=O)[O-]>>O=C([O-])C(=O)CC1=CC(I)=C(OC2=CC(I)=C(O)C=C2)C(I)=C1.[NH3+][C@@H](CCC(=O)[O-])C(=O)[O-]
Status: approved, chemically balanced.
Gene Ontology function: GO:0033852 thyroid-hormone:2-oxoglutarate transaminase activity
Cross-references: KEGG R03952; MetaCyc THYROID-HORMONE-AMINOTRANSFERASE-RXN

Literature: PMID:4686924
